Kinetic measurements of one enzymatic reaction
Geobacillus stearothermophilus: xylan 1,4-beta-xylosidase (EC 3.2.1.37), xynB2 (Q09LZ0). Source: Identification of the catalytic residues in family 52 glycoside hydrolase, a beta-xylosidase from Geobacillus stearothermophilus T-6 (PMID 12738774).
  forward direction; recombinant; pH 7, 40 °C; kcat/Km(3,4-Dinitrophenyl-beta-D-xylopyranoside) 3.3e+05 M^-1 s^-1, Km(3,4-Dinitrophenyl-beta-D-xylopyranoside) 0.00015 M, kcat 50 s^-1
  forward direction
Thermoanaerobacter saccharolyticum: xylan 1,4-beta-xylosidase (EC 3.2.1.37), xynB (P36906). Source: A Case for Reverse Protonation: Identification of Glu160 as an Acid/Base Catalyst in Thermoanaerobacterium saccharolyticum beta-Xylosidase and Detailed Kinetic Analysis of a Site-Directed Mutant (PMID 12146939).
  forward direction; rate law Michaelis-Menten; recombinant; pH 5.5, 37 °C; kcat/Km(3,4-Dinitrophenyl-beta-D-xylopyranoside) 9e+05 M^-1 s^-1, Km(3,4-Dinitrophenyl-beta-D-xylopyranoside) 1e-05 M, kcat 8.9 s^-1, concentration(3,4-Dinitrophenyl-beta-D-xylopyranoside) 1.4e-06 to 7e-05 M, pKa 5.36
  forward direction

Reaction: H2O + 3,4-Dinitrophenyl-beta-D-xylopyranoside <-> D-Xylose + 3,4-Dinitrophenol (SABIO-RK)
MetaNetX Reaction: MNXR133430